Possible Homo sapiens genes, matched automatically to the figure's text: MSH2, MSH6, POLN, UNG

Caption: AID-initiated SHM pathways. AID acting on ssDNA exposed in the transcription bubble in an immunoglobulin V region deaminates C preferentially at WRC hot spot motifs. Subsequent copying of U by a high-fidelity DNA polymerase results in C → T transitions, or copying by error-prone pol η could generate C → N transition or transversion mutations. A second stage of diversification leading to mutations at A:T sites requires the action of either mismatch repair proteins, including MSH2–MSH6, or base excision repair proteins, including UNG and apurinic endonuclease (APE). Mutations at WA hot spot motifs could be made by pol η during long (mismatch repair) or short (base excision repair) gap-filling synthesis. The mismatch repair pathway (solid arrow) has been suggested to play a greater role than the base excision repair pathway (dashed arrow) in introducing mutations at A:T sites (), although the relative importance of each pathway remains to be determined.
Paper: Identifying protein–protein interactions in somatic hypermutation. Myron F. Goodman, et al. J Exp Med. 2005 Feb 21;201(4):493-496. PMC2213056, F1
Pathway figure: AID-initiated SHM pathways
